Automatic matches of the figure's words to Homo sapiens gene names (unchecked): CAMP

Caption: Diagram of the cAMP/PKA nutrient signaling pathway and two downstream effectors (ergosterol synthesis and trehalose accumulation) in C. albicans. Glucose metabolism in the mitochondria and cytosol depends on total NAD, which is constantly monitored by the cAMP/PKA pathway (left box). The major events in glycolysis that also require the NAD coenzyme are shown to highlight the possible affected steps for cAMP reduction observed in mitochondrial CI mutants such as ndh51Δ. We assume that Ras1-Tpk2 (in bold) activation harmonizes mitochondrial NAD metabolism and also actuates Pde1 to avoid an overactive cAMP/PKA response. The cAMP/PKA proteins are presented in green, and feedback control proteins are marked in red. MDL represents MDL-12330, which inhibits adenylyl cyclase for cAMP synthesis; BuC represents bucladesine, a cell membrane-soluble cAMP analog. Ergosterol content undergoes a change under either of BuC or MDL.
Paper: Mitochondrial Complex I Core Protein Regulates cAMP Signaling via Phosphodiesterase Pde2 and NAD Homeostasis in Candida albicans. Xiaodong She, et al. Front Microbiol. 2020;11:559975. PMC7726218, F1
Pathway figure: CAMP/PKA nutrient signaling pathway and two downstream effectors (ergosterol synthesis and trehalose accumulation) in C
